Organism: Yersinia pestis bv. Antiqua (strain Nepal516)

Sub-pathway: glycine from L-threonine
Step 1 of 2: L-threonine 3-dehydrogenase, gene tdh (YPN_3790), UniProt Q1CD13, EC 1.1.1.103
  L-threonine + NAD(+) = (2S)-2-amino-3-oxobutanoate + NADH + H(+) [RHEA:13161]
  Cofactors: Zn(2+)
  Location: Cytoplasm
  Evidence for the pathway: by sequence model

Pathway: L-threonine degradation via oxydo-reductase pathway (amino-acid degradation) in Yersinia pestis bv. Antiqua (strain Nepal516).
